MNXR191002: Fatty-acid-CoA ligase (dodecanoate transport via vectoral Co-A coupling)

Reaction: PMF [side 1] + dodecanoyl-CoA [side 1] + diphosphate [side 1] + AMP [side 1] = PMF [side 2] + ATP [side 1] + dodecanoate [side 2] + CoA [side 1]
Mass and charge balanced. Transport between compartments.
Compounds:
- PMF (MNXM01; mnx:PMF), H, charge 1, SMILES [H+]
- dodecanoyl-CoA (MNXM1092909; chebi:57375), C33H54N7O17P3S, charge -4, SMILES CCCCCCCCCCCC(=O)SCCNC(=O)CCNC(=O)[C@H](O)C(C)(C)COP(=O)([O-])OP(=O)([O-])OC[C@H]1O[C@@H](N2C=NC3=C2N=CN=C3N)[C@H](O)[C@@H]1OP(=O)([O-])[O-]
- diphosphate (MNXM11; chebi:33019), HO7P2, charge -3, SMILES [H]OP(=O)([O-])OP(=O)([O-])[O-]
- AMP (MNXM728294; chebi:456215), C10H12N5O7P, charge -2, SMILES NC1=NC=NC2=C1N=CN2[C@@H]1O[C@H](COP(=O)([O-])[O-])[C@@H](O)[C@H]1O
- ATP (MNXM3; chebi:30616), C10H12N5O13P3, charge -4, SMILES NC1=NC=NC2=C1N=CN2[C@@H]1O[C@H](COP(=O)([O-])OP(=O)([O-])OP(=O)([O-])[O-])[C@@H](O)[C@H]1O
- dodecanoate (MNXM402; chebi:18262), C12H23O2, charge -1, SMILES CCCCCCCCCCCC(=O)[O-]
- CoA (MNXM727276; chebi:57287), C21H32N7O16P3S, charge -4, SMILES CC(C)(COP(=O)([O-])OP(=O)([O-])OC[C@H]1O[C@@H](N2C=NC3=C2N=CN=C3N)[C@H](O)[C@@H]1OP(=O)([O-])[O-])[C@@H](O)C(=O)NCCC(=O)NCCS

The same reaction in each source database:
- BiGG FACOAL120t2pp (Fatty-acid-CoA ligase (dodecanoate transport via vectoral Co-A coupling)): AMP C10H12N5O7P [cytosol] + Dodecanoyl-CoA (n-C12:0CoA) [cytosol] + H+ [cytosol] + Diphosphate [cytosol] = ATP C10H12N5O13P3 [cytosol] + Coenzyme A [cytosol] + Dodecanoate (n-C12:0) [periplasm] + H+ [periplasm]
- Rhea 51816: dodecanoate(out) + ATP(in) + CoA(in) + H(+)(out) = dodecanoyl-CoA(in) + AMP(in) + diphosphate(in) + H(+)(in)
